Organism: Homo sapiens

Regulation collected from pathway and interaction resources:
CDK4 (Cyclin-dependent kinase 4) acts on [this gene product] [HPRD, PhosphoPoint, SPIKE; PMID 16169070]
Signalling regulators without a cited paper, each activates [this gene product]: MAPK1, MAPK3 [Wang]
NRF1 (Nuclear respiratory factor 1) induces transcription of [this gene product] [ExTRI, HOCOMOCO, ReMap, TRRUST, DoRothEA confidence A; PMID 18234454]
hsa-miR-124-3p targets the mRNA of [this gene product] [miRTarBase; PMID 26530859]
hsa-miR-99a targets the mRNA of [this gene product] [miRTarBase; PMID 27994509]
Binding partners, no direction known: ARR3 [HPRD, SPIKE; PMID 16169070]; ATP5MF [HPRD, SPIKE; PMID 16169070]; CAPN1 [HINT, HPRD, Lit-BM-17, SPIKE, Wang; PMID 12358155, 12591934, 19712109, 26496610, 33961781, 16189514]; CAST [HPRD, SPIKE; PMID 12684003, 16189514]; CFTR [HINT, SPIKE; PMID 17110338, 26618866, 17145710]; DRG1 [HPRD, SPIKE; PMID 16169070]; GET4 [HPRD, SPIKE; PMID 16169070]; GNB2 [HPRD, SPIKE; PMID 16169070]; IL2RG [HPRD, SPIKE; PMID 9326644, 16189514]; LRRCC1 [HPRD, SPIKE; PMID 16169070, 17145710]; RAB1A [HPRD, SPIKE; PMID 16169070]; TERF1 [HPRD, SPIKE; PMID 16169070]

Intercellular roles and location: intracellular, plasma membrane

Target: CAPNS1
Identifier: P04632
Protein name: Calpain small subunit 1